Organism: Arabidopsis thaliana
Source: AraCyc 15.0

Reaction steps:
1. salicylate + UDP-α-D-glucose => salicylate β-D-glucose ester + UDP (EC 2.4.1)
   enzyme: AT2G43840.1, encoded by AT2G43840.1; evidence: computational
   enzyme: salicylate glucosyltransferase (ester-forming), encoded by UGT74F2 (AT2G43820.1); Km UDP-D-glucose 310 µM, salicylate 190 µM; evidence: experimental, PMID 17085977, 11641410, 18248508. Note: According to [PMID 17085977], when the substrate is salicylate, the KM for salicylate is 0.19 mM, the Vmax is 0.28 μM/min, the kcat is 0..30 s^-1 and the kcat / KM is 1.58 μM^-1 s^-1. When the substrate is UDP-D-glucose, the KM for UDP-D-glucose is 0.31 mM, the Vmax is 0.26 μM/min, the kcat is 0.28 s^-1 and the kcat / KM is 0.90 μM^-1 s^-1.

Genes (2): UGT74F1, UGT74F2

Pathway name: salicylate glucosides biosynthesis III

Identifier: PWY-6624
Synonyms: salicylic acid glucosides biosynthesis III; salicylate glucose ester biosynthesis; SA glucose ester biosynthesis; SGE biosynthesis
Pathway class: Salicylate Biosynthesis
Evidence: experimental
References: PMID 18248508, 17692286, 10593966, 18944942

Summary:
General Background

Salicylic acid (salicylate; SA) is an aromatic compound commonly found throughout the plant kingdom that is also found in some bacteria.

In plants SA affects numerous biological and physiological processes, including plant defense (via the systematic acquired resistance system [PMID 15283665, 12873532]), allelopathy, flowering, and stomatal movement. Given its important signaling role, plants often chemically modify SA by attaching glycosyl, methyl, or other groups to SA to alters its activity, volatility, or other properties. One of the potential glucose-conjugates salicylate β-D-glucose ester (SGE), has been detected in a number of plant species, including Arabidopsis thaliana col [PMID 18248508], Nicotiana tabacum, Datura inoxia, and Thlaspi goesingense[PMID 15734913]. The specific biological role of SGE is still under investigation. Unlike the other SA glucose, salicylate 2-O-β-D-glucoside (SAG), SGE is not expected to be a more water soluable form of the compound, and there is evidence that it is not accepted by the vacuolar transporters that require a negative charge [PMID 15032822, 15871031]. SGE may serve as a high energy intermediate form of SA that can be used in additional biochemical pathways, or, it may be another storage form of this important signaling compound [PMID 18248508]. 

About This Pathway

The formation of SGE has been demonstrated in vitro using glucosyltransferases in several plant species, including Ipomoea nil [PMID 17692286], Nicotiana tabacum [PMID 10593966], and Arabidopsis thaliana col [PMID 18248508]. In general, the enzymes from these organisms do not have high substrate specificity which may be a beneficial trait that allows the enzymes to detoxify numerous potential xenobiotics.
